Pathway figure: Oxygen therapy after ICH
Paper: Oxygen Therapy for Intracranial Hemorrhage. Qiqi Shi, et al. CNS Neurosci Ther. 2026 Feb;32(2). PMC12932117, F2
Automatic matches of the figure's words to Homo sapiens gene names (unchecked): MTOR, PCNA, VWF, CLCN3, STAT1, AQP4, SIRT1, TNF
Automatic matches of the figure's words to Mus musculus gene names (unchecked): Mtor, Pcna, Vwf, Clcn3, Stat1, H20, Aqp4, ras, Sirt1, Tnf

Caption: Mechanism of oxygen therapy after ICH. Oxygen therapy exerts therapeutic effects after ICH through multiple mechanisms: (1) regulating the PI3K/Akt/mTOR pathway, up‐regulating the expression of Bcl‐2 and suppressing the formation of Bax dimer, reducing cell apoptosis, inhibiting the occurrence of delayed cerebral vasospasm; (2) increasing angiogenesis‐related factors (VEGF, vWF, HIF‐α and PCNA are involved in the regulation of the angiogenic process), promoting the formation of new blood vessels; (3) regulating the JNK/STAT pathway and reducing the CLCN 3, attenuating M1 microglia/macrophage polarization, reducing the level of the inflammatory factors (TNF‐α and IL‐1β), reducing the inflammatory response; (4) inhibiting gp91phox mRNA expression, reducing the production of gp91phox proteins, restraining NOX, controlling the ROS level, avoiding cell damage caused by oxidative stress; (5) inhibiting the degradation of occludin, suppressing the upregulation of MMP‐9, protecting the BBB; (6) activating the ATP/NAD+/Sirt 1 signaling pathway, reducing the risk of bleeding transformation under hyperglycemia conditions, promoting aerobic metabolism; (7) activating the RPS6K and p44/42 MAPK pathways and reducing AQP4, reducing brain edema after ICH
